ecdysone,hydrogen-donor:oxygen oxidoreductase (20-hydroxylating)
KEGG reaction R02374

## Equation
Ecdysone + Reduced acceptor + Oxygen <=> 20-Hydroxyecdysone + Acceptor + H2O

## Compounds
- H2O (C00001, H2O)
- Oxygen (C00007, O2)
- Acceptor (C00028)
- Reduced acceptor (C00030)
- Ecdysone (C00477, C27H44O6)
- 20-Hydroxyecdysone (C02633, C27H44O7)

## Substrate-product pairs
- Ecdysone / 20-Hydroxyecdysone (RC00706)

## Pathways
- Insect hormone biosynthesis (map00981)
- Metabolic pathways (map01100)

## Modules
- Molting hormone biosynthesis, insects, 2,22,25-trideoxyecdysone => ecdysone => 20-hydroxyecdysone (M01013)

## Enzymes
- ecdysone 20-monooxygenase (EC 1.14.99.22)

## Orthologs
- ecdysone 20-monooxygenase (SHD, CYP314A1, K10723)

## Comment
- CYP314A1

## Cross-references
- RHEA: 14024
